Complex: NF-kappaB DNA-binding transcription factor complex, p50/p65
Organism: Homo sapiens
Complex Portal accession: CPX-5828
Assembly: Heterodimer

Transcription factor that binds at kappa-B sites in the DNA of its target genes where it acts as a transcriptional activator. Present in almost all cell types and is the endpoint of a series of signal transduction events that are initiated by a vast array of stimuli related to many biological processes such as inflammation, immunity, differentiation, cell growth, tumorigenesis and apoptosis.

Properties: The NF-kappaB family consists of five proteins: p65 (RELA), RelB (RELB), c-Rel(REL), p50 (NFKB1), and p52 (NFKB2). Unlike the other subunits, NFKB1 and NFKB2 are synthesized as precursors (p105 and p100) which are proteolytically cleaved to p50 and p52, respectively. The NF-kappaB subunits, which form homo- and hetero-dimers via RHD domains, are kept inactive in the cytoplasm by inhibitor of kappaB proteins (IkappaB); phosphorylation and degradation of IkappaB through activation of the NF-kappaB signalling pathway leads to the translocation of NF-kappaB dimers into the nucleus.

Gene Ontology: positive regulation of transcription by RNA polymerase II (GO:0045944); NF-kappaB p50/p65 complex (GO:0035525); RNA polymerase II transcription regulatory region sequence-specific DNA binding (GO:0000977)

Components:
- NFKB1 processed chain (Nuclear factor NF-kappa-B p105 subunit, UniProt P19838-PRO_0000030311), 1 copy
- RELA (Transcription factor p65, UniProt Q04206), 1 copy

Evidence: physical interaction evidence used in manual assertion (ECO:0000353)
References: PMID 30205516, PMID 17072323